EC 1.3.3.14: aclacinomycin-A oxidase

Other names: aclacinomycin oxidoreductase; AknOx
Class: Oxidoreductases (EC 1.-.-.-) > Acting on the CH-CH group of donors (EC 1.3.-.-) > With oxygen as acceptor (EC 1.3.3.-)
Reaction catalysed:
- aclacinomycin A + O2 = aclacinomycin Y + H2O2
Rhea reactions: aclacinomycin A + O2 = aclacinomycin Y + H2O2 (RHEA:37791)
Comments:
- This bifunctional enzyme is a secreted flavin-dependent enzyme that is involved in the modification of the terminal sugar residues in the biosynthesis of aclacinomycins.
- The enzyme utilizes the same active site to catalyze the oxidation of the rhodinose moiety of aclacinomycin N to the cinerulose A moiety of aclacinomycin A (cf. EC 1.1.3.45) and the oxidation of the latter to the L-aculose moiety of aclacinomycin Y.
Cofactors recorded on its proteins: FAD (1)

Swiss-Prot proteins (1 in 1 organisms):
- Streptomyces galilaeus: aknOx (Q0PCD7)
